SynGO synapse annotation of IQSEC2
Organism: Homo sapiens
Type: Gene Ontology causal activity model
Rationale: IQ-ArfGEF/BRAG1/IQSEC2 is a guanine nucleotide exchange factor present in postsynaptic densities of glutamatergic synapses. Overexpression of wildtype BRAG1 in CA1 pyramidal cells in rat hippocampal organotypic slice cultures causes an increase in AMPA receptor mediated responses (Fig.1c, d). Overexpression of a dominant-negative mutant BRAG1-E849K, which lacks Arf-GEF enzymatic activity, still causes an increase in AMPA receptor mediated responses (Fig. 1b), indicating that the enhancement in AMPA receptor responses is unrelated to the enzymatic activity of BRAG1, but rather depends on its C-terminal interactions with PSD-95 (Fig.2). Knock-down (KD) of BRAG1 using different siRNA constructs causes a reduction in AMPA receptor mediated responses (Fig.7a-e) that can be rescued by expression of wildtype BRAG1 (Fig.7f). BRAG1 overexpression increases surface expression levels of GluA2 (Fig. 6), but overexpression or KD of BRAG1 has no effect on LTP generation at the CA3-CA1 SC synapse (Fig.9). However, KD of BRAG1 affects LTD indicating that removal of AMPA receptors is affected in the absence of BRAG1 and this effect depends on the enzymatic Arf-GEF activity of BRAG1 (Fig.10). In summary, these data indicate that BRAG1 modulates the expression levels of AMPA receptors at postsynapses.. Experimental description: FLAG-tagged human wild-type BRAG1 (BRAG1) and BRAG1-E849K in the pCAGGS vector were generated as described previously. 3/7/2017 Pim Combination of rat neurons + shRNA are used with rescues of human overexpressed protein. I annotated against human sequence because no reviewed sequence for IQSEC2 exists in Uniprot for rat species.

Annotated activities:
1. activity of IQSEC2 [RNAi, cell-based assay, confocal microscopy, over expression analysis, patch-clamp recording: PMID 27009485]
   part of: regulation of neurotransmitter receptor localization to postsynaptic specialization membrane (occurs in Schaffer collateral - CA1 synapse) [PMID 27009485]

Gene products: IQSEC2